Melanins
organism not stated, Comparative Toxicogenomics Database, MeSH D008543

Interactions in context:
- LGALS3 protein results in increased abundance of Melanins (PMID 23994248)

Effects on cell and tissue processes:
- [Imiquimod results in increased melanin biosynthetic process] which results in increased abundance of Melanins (PMID 38760990)
